LGR5-RSPO3 complex
Homo sapiens, CORUM

R-spondins (RSPOs) are a group of secreted proteins that enhance Wnt/beta-catenin signaling and have pleiotropic functions in development and stem cell growth. RSPO1-4 can bind to LGR4 and LGR5 with RSPO2 having the highest affinity to both receptors (PMID: 21693646).

Functions: G protein-coupled receptor signaling pathway; Wnt signaling pathway
Cell line: HEK293 cells
Purification: coimmunoprecipitation
Reference: PMID 21693646

Subunits (2):
- LGR5 (leucine rich repeat containing G protein-coupled receptor 5): Leucine-rich repeat-containing G-protein coupled receptor 5
- RSPO3 (R-spondin 3): R-spondin-3
